Reaction: ATP + Coenzyme A + 5-Hydroxyferulate <-> Diphosphate + AMP + 5-Hydroxyferuloyl-CoA (SABIO-RK)
Pathways: Biosynthesis of secondary metabolites; Metabolic pathways; Phenylpropanoid biosynthesis
KEGG Reaction: R06583
MetaNetX Reaction: MNXR110369
MetaCyc Reaction: RXN-1122

Petroselinum crispum: 4-coumarate---CoA ligase (EC 6.2.1.12). Source: 4-Coumarate:CoA ligase from cell suspension cultures of Petroselinum hortense Hoffm. Partial purification, substrate specificity, and further properties (PMID 921295).
  - Coenzyme A + ATP + 5-Hydroxyferulate => 5-Hydroxyferuloyl-CoA + Diphosphate + AMP; pH 7.8, 30 °C; concentration(ATP) 0.005 M, concentration(5-Hydroxyferulate) 0.0005 M, Km(5-Hydroxyferulate) 0.00034 M, concentration(Coenzyme A) 0.0003 M, Vmax/Km(5-Hydroxyferulate) 2e-08 katal M^-1 , Vmax 6.9e-12 katal